MNXR162758: Spermine synthase

Reaction: Spermine (MNXM1094131) + S-methyl-5'-thioadenosine (MNXM1101977) = S-adenosyl 3-(methylsulfanyl)propylamine (MNXM1103325) + spermidine (MNXM124)
Not balanced or not checked.
Compounds:
- Spermine (MNXM1094131; biggM:spm)
- S-methyl-5'-thioadenosine (MNXM1101977; chebi:17509), C11H15N5O3S, charge 0, SMILES CSC[C@H]1O[C@@H](N2C=NC3=C2N=CN=C3N)[C@H](O)[C@@H]1O
- S-adenosyl 3-(methylsulfanyl)propylamine (MNXM1103325; chebi:57443), C14H24N6O3S, charge 2, SMILES C[S+](CCC[NH3+])C[C@H]1O[C@@H](N2C=NC3=C(N)N=CN=C32)[C@H](O)[C@@H]1O
- spermidine (MNXM124; chebi:57834), C7H22N3, charge 3, SMILES [NH3+]CCCC[NH2+]CCC[NH3+]

The same reaction in each source database:
- BiGG SPMSy (Spermine synthase): 5-Methylthioadenosine + H+ + Spermine = S-Adenosylmethioninamine + Spermidine
